Candidate Homo sapiens genes, from OCR of the figure and alias matching: MDM4, GNAQ, MDM2, SMARCC2, SMARCA2, ACTL6A, KRAS, SMARCA4, KIT, SMARCC1, PDGFRA, EGFR, SMARCB1, EGF, KITLG, PTPN11, HGF

Caption: String pathway enrichment analysis revealed strong associations (P=0.007) of the identified prognostic genes (colored nodes). The ten most relevant interactors were added to the network (grey nodes). Line thickness indicates the strength of data support.
Paper: Mutational profile of colorectal cancer lung metastases and paired primary tumors by targeted next generation sequencing: implications on clinical outcome after surgery. Thomas Schweiger, et al. J Thorac Dis. 2018 Nov;10(11):6147-6157. PMC6297399, F5
Pathway figure: String pathway enrichment analysis revealed strong associations (P=0.007) of the identified prognostic genes (colored nodes)
